Organism: Homo sapiens
Modification: phosphorylation

Substrates and sites (the sources may list a subunit or partner of the modifying enzyme):
[this protein]: Thr174 [SIGNOR; PMID 15733851]

Enzyme: TSSK1B
Protein name: Testis-specific serine/threonine-protein kinase 1